Pathway figure: Tryptophan metabolism and the kynurenine pathway
Paper: Searching for Peripheral Biomarkers in Neurodegenerative Diseases: The Tryptophan-Kynurenine Metabolic Pathway. Nóra Török, et al. Int J Mol Sci. 2020 Dec;21(24):9338. PMC7762583, F1
Possible Mus musculus genes, matched automatically to the figure's text: Id1, Id2, oh

Caption: Tryptophan metabolism and the kynurenine pathway. The kynurenine pathway (KP) is the main degradation route of tryptophan (TRP) metabolism producing the end-product nicotinamide adenine dinucleotide (NAD). The indoleamine-2,3-dioxygenase-1 and 2 (IDO-1 and IDO-2), and the tryptophan 2,3-dioxygenase (TDO) (1) are the first rate-liming enzymes that convert the l-TRP to N-formyl-l-kynurenine. N-formyl-l-kynurenine is converted by formamidase (2) to l-kynurenine (l-KYN) (gray box). l-KYN is metabolized into various bioactive compounds: the neuroprotective metabolites are kynurenic acid and picolinic acid (green boxes), while the neurotoxic ones are 3-hydroxy-l-kynurenine (3-HK) and quinolinic acid (red boxes). The main enzymes of the KP are following: 1: tryptophan 2,3-dioxygenase (TDO) and indoleamine 2,3-dioxygenase 1 and 2 (IDO-1 and IDO-2), 2: formamidase, 3: kynurenine aminotransferases (KATs), 4: kynurenine-3-monooxygenase (KMO), 5: kynureninase, 6: non-specific hydroxylation, 7: 2-amino-3-carboxy-muconate-semialdehyde decarboxylase, 8: 3-hydroxyanthranilate oxidase, 9: quinolinic acid phosphoribosyltransferase.
